Lifr (MGI:MGI:96788)
GO-CAM causal activity model. Organism: Mus musculus.

Annotated activities:
- Lifr has leukemia inhibitory factor receptor activity [sequence orthology: GO_REF:0000008]
- Lifr acts causally upstream of or within cytokine-mediated signaling pathway [sequence orthology: GO_REF:0000008]
- Lifr acts causally upstream of or within positive regulation of cell population proliferation [genetic interaction: PMID 15051883]
- Lifr has protein binding; input Il6st; occurs in uterus [physical interaction: PMID 16452727]
- Lifr has protein binding; input Ctf2 [physical interaction: PMID 15051883]